# SCF(TIR1) ubiquitin ligase complex, variant CUL1-RBX1B-ASK13
Organism: Arabidopsis thaliana
Complex Portal accession: CPX-1547
Also called: CRL1 complex; Cullin-RING Ligase 1 complex; Cullin-RING ubiquitin Ligase 1 complex; Cullin-Really Interesting New Gene E3 Ligase 1; Cullin-RING E3 ubiquitin ligase 1; SCF-TIR1 ubiquitin-ligase complex
Assembly: Heterotetramer

SCF-TIR1 is a member of the SCF (Skp1-Cullin-F-box) E3 ubiquitin ligase family, which catalyse the last step of ubiquitination cascade, promoting transfer of ubiquitin from an E2 enzyme to form a covalent bond with a substrate lysine. It perceives auxin signal and degrades Aux/IAA transcription repressors.

Properties: CUL1 is elongated and functions as a scaffold in the complex. ASK13 binds to the N-terminal region of CUL1 and acts as an adapter recruiting the F-box protein TIR1 which binds to indole-3-acetic acid (IAA) and the substrate, Aux/IAA transcription repressors. RBX1B binds to the C-terminal cullin-homology domain of CUL2 and recruits E2 enzyme. The leucine-rich repeat domain of TIR1 contains an inositol hexakisphosphate co-factor and recognizes auxin and the Aux/IAA polypeptide substrate through a single surface pocket. Anchored to the base of the TIR1 pocket, auxin binds to a partially promiscuous site. Docked on top of auxin, the Aux/IAA substrate peptide occupies the rest of the TIR1 pocket and completely encloses the hormone-binding site. By filling in a hydrophobic cavity at the protein interface, auxin enhances the TIR1-substrate interactions by acting as a molecular glue.

Gene Ontology: response to auxin (GO:0009733); SCF ubiquitin ligase complex (GO:0019005); auxin-activated signaling pathway (GO:0009734)

Components:
myo-inositol hexakisphosphate (CHEBI:17401), 1 copy
zinc(2+) (CHEBI:29105), 3 copies
TIR1 (Protein TRANSPORT INHIBITOR RESPONSE 1, UniProt Q570C0), 1 copy
CUL1 (Cullin-1, UniProt Q94AH6), 1 copy
ASK13 (SKP1-like protein 13, UniProt Q9M1X5), 1 copy
RBX1B (RING-box protein 1b, UniProt Q9M2B0), 1 copy

Ligands: indole-3-acetic acid (IAA) (CHEBI:16411)
EC: 2.3.2.27
Evidence: biological system reconstruction evidence based on inference from background scientific knowledge used in manual assertion (ECO:0005547)
References: PMID 21554755, PMID 17410169